Reaction: nitrite + 8 H(+) + 6 Ferrocytochrome c = NH4(+) + 6 Ferricytochrome c + 2 H2O
Mass and charge balanced.
Compounds:
- nitrite (MNXM107; chebi:16301), NO2, charge -1, SMILES O=N[O-]
- H(+) (MNXM1; mnx:PROTON), H, charge 1, SMILES [H+]
- Ferrocytochrome c (MNXM731957; keggC:C00126), C42H44FeN8O8S2*4, charge 0, SMILES [*]NC(=O)[C@H](CSC(C)C1=C(C)/C2=C/C3=C(C(C)SC[C@H](NC([*])=O)C(=O)N[*])C(C)=C4/C=C5\N=C(/C=C6C(/CCC(=O)O)=C(C)/C(=C/C1=N2)N/6[Fe]N43)C(CCC(=O)O)=C5C)NC([*])=O
- NH4(+) (MNXM729302; chebi:28938), H4N, charge 1, SMILES [H][N+]([H])([H])[H]
- Ferricytochrome c (MNXM731952; keggC:C00125), C42H44FeN8O8S2*4, charge 1, SMILES [*]NC(=O)[C@H](CSC(C)C1=C(C)/C2=C/C3=C(C(C)SC[C@H](NC([*])=O)C(=O)N[*])C(C)=C4/C=C5\N=C(/C=C6C(/CCC(=O)O)=C(C)/C(=C/C1=N2)N/6[Fe+]N43)C(CCC(=O)O)=C5C)NC([*])=O
- H2O (WATER; mnx:WATER), H2O, charge 0, SMILES [H]O[H]

The same reaction in each source database:
- KEGG: Ammonia + 2 H2O + 6 Ferricytochrome c <=> Nitrite + 6 Ferrocytochrome c + 6 H+

Names: ammonia:ferricytochrome-c oxidoreductase; nitrite reductase (cytochrome; ammonia-forming)
EC numbers: 1.7.2.2 (nitrite reductase (cytochrome; ammonia-forming))
Source identifiers: KEGG R05712
MetaNetX MNXR151871
